Organism: Homo sapiens

Steps, following the curated links (steps without a link are placed after those that make their inputs):

1. Phosphorylation of VAV2
Reaction: VAV2 + ATP → p-Y172-VAV2 + ADP
Compartment: cytosol
Catalysed by: unidentified protein tyrosine kinase, protein tyrosine kinase activity (EC 2.7.10.2)
L1 crosslinking leads to the tyrosine phosphorylation and activation of VAV2. Tyr-172 in VAV2 binds to the DBL homology region autoinhibiting its GEF-activity. Tyrosine kinase src may phosphorylate this residue and relieve the autoinhibition.
Where:
  p-Y172-VAV2: with O4'-phospho-L-tyrosine at 172
References, PMID: 15597056
Leads to: step 2

2. Activation of Rac1 by VAV2
Reaction: GTP [cytosol] + RAC1:GDP [cytosol] → RAC1:GTP [plasma membrane] + GDP [cytosol]
Catalysed by: p-Y172-VAV2 [cytosol], guanyl-nucleotide exchange factor activity
The small GTPase p21Rac1 is one of the important targets of VAV2 GEF activity. On L1 stimulation tyrosine phosphorylated VAV2, catalyses GDP/GTP exchange on Rac1.
Where:
  RAC1:GDP = complex of GDP, RAC1
  RAC1:GTP = complex of GTP, RAC1
References, PMID: 15597056, 10818153
Leads to: step 3

3. Interaction of PAK1 with Rac1-GTP
Reaction: RAC1:GTP [plasma membrane] + PAK1 dimer [cytosol] + 2 ATP [cytosol] → PAK1 [cytosol] + pPAK1:Rac1-GTP [cytosol] + 2 ADP [cytosol]
Catalysed by: PAK1 [cytosol], protein serine/threonine kinase activity (EC 2.7.11.-)
In its bound state PAK dimers are arranged in head-to-tail fashion and are maintained in inactive conformation in which the catalytic domain binds the kinase inhibitory (KI) domain.
All PAK family members are direct effectors of Rac1. Rac1 binds to a conserved Cdc42/Rac interactive binding (CRIB) domain in PAK1. This binding stimulates serine/threonine kinase activity of PAK1 by a mechanism involving autophosphorylation. Phosphorylation of S-144 and T-423 are required for the activation of PAK1. This phosphorylation disables the KI-domain-kinase interaction and thereby reduces the affinity of the PAK dimers.
Its been demonstarted that L1 stimulation propagates through VAV2-Rac1-Pak1 to MEK-ERK. It has been shown that Pak1 is able to phosphoarylate T292 and S298 on MEK, which is essential for the functional association of MEK with Raf.
Where:
  PAK1 dimer = complex of 2 PAK1
  pPAK1:Rac1-GTP = complex of RAC1:GTP, p-S144,T423-PAK1
  p-S144,T423-PAK1: with O-phospho-L-serine at 144, O-phospho-L-threonine at 423
References, PMID: 15597056, 9351825

4. MAP2K1 phosphorylates MAPK3
Reaction: MEK1:ERK1 + 2 ATP → 2 ADP + p-T,Y-ERK1:p-2S-MEK1
Compartment: cytosol
Catalysed by: MEK1:ERK1, protein serine/threonine kinase activity (active unit: p-S218,S222-MAP2K1) (EC 2.7.11.-)
Inhibitors (-): p-2T-MAP2K1
MAP2K1 (also known as MEK1) phosphorylates the critical Thr202 and Tyr204 on MAPK3 (ERK1), converting two ATP to ADP. Phosphorylation of MAPK3 activates its kinase activity.
MAP2K1 activation requires the phosphorylation of two serine residues (S218 and S222) in the activation loop.
Where:
  MEK1:ERK1 = complex of p-S218,S222-MAP2K1, MAPK3
  p-S218,S222-MAP2K1: with O-phospho-L-serine at 218, O-phospho-L-serine at 222
  p-T,Y-ERK1:p-2S-MEK1 = complex of p-T202,Y204-MAPK3, p-S218,S222-MAP2K1
  p-T202,Y204-MAPK3: with O-phospho-L-threonine at 202, O4'-phospho-L-tyrosine at 204
  p-2T-MAP2K1 = any of p-S218,S222,T286,T292-MAP2K1, p-T286,T292-MAP2K1
  p-S218,S222,T286,T292-MAP2K1: with O-phospho-L-serine at 218, O-phospho-L-serine at 222, O-phospho-L-threonine at 286, O-phospho-L-threonine at 292
  p-T286,T292-MAP2K1: with O-phospho-L-threonine at 286, O-phospho-L-threonine at 292
References, PMID: 8388392, 22177953, 8131746, 23954936
Follows, from another pathway: MAP2K1 binds MAPK3
Leads on, in another pathway, to: Dissociation of p-T,Y-MAPK3:MAP2K1

5. L1 binds NRP1
Reaction: L1CAM + NRP1 → L1:NRP1
Compartment: plasma membrane
L1 interacts with neuropilin 1 (NP-1) through a conserved sequence (FASNKL) present with in the Ig1 domain of L1 and this association is required as a part of semaphorin 3A (Sema3A) receptor complex for axon guidance responses.
L1 interacts with NP-1 in cis to form a receptor complex that induces repulsive turning of the growth cone in response to Sema3A binding, whereas trans interaction of L1 with NP-1 switches Sema3A triggered repulsion to attraction.
Where:
  L1:NRP1 = complex of L1CAM, NRP1
References, PMID: 12456642

6. L1 interaction with Integrins
Reaction: L1CAM + Integrins → L1:Integrin complex
Compartment: plasma membrane
L1 can function as a trans-heterophilic ligand for multiple members of the integrin superfamily. It binds multiple integrins including alphavbeta3, alphavbeta1, alpha5beta1, alphaIIbbeta3 and alpha9beta 1. The RGD motif in the sixth Ig domain and the third FnIII repeat of L1 are important for these interactions, which serves to strengthen the adhesion of the neuron to the extracellular matrix.
L1 and beta1 integrins association activates a common intracellular signaling pathway. This pathway involves the sequential activation of the tyrosine kinase c-Src, PI3 kinase, Vav2 guanine nucleotide exchange factor, Rac1 GTPase, PAK1, MEK, and the MAP kinases ERK1/2, which is essential for L1 induced neurite outgrowth and cell motility.
Where:
  Integrins = any of Integrin alphaVbeta1, Integrin alphaVbeta3, Integrin alpha5beta1, αIIbβ3, Integrin alpha9beta1
  Integrin alphaVbeta1 = complex of ITGB1, ITGAV(31-1048)
  Integrin alphaVbeta3 = complex of ITGB3, ITGAV(31-1048)
  Integrin alpha5beta1 = complex of ITGB1, ITGA5(42-894)
  αIIbβ3 = complex of ITGA2B(32-1039), ITGB3
  Integrin alpha9beta1 = complex of ITGA9, ITGB1
  L1:Integrin complex = complex of L1CAM, Integrins
References, PMID: 18555990, 18760361, 9396761

7. L1 and NCAM1 engaged in cis-interaction
Reaction: NCAM1 + L1CAM → L1:NCAM1 complex
Compartment: plasma membrane
L1 and NCAM1 co-expressed on a single cell interact with each other via the fourth Ig domain of NCAM1 and the oligomannose type oligosaccharides carried by L1. This interaction has synergetic effects on L1-mediated cell aggregation and adhesion, a phenomenon referred to as 'assisted homophilic L1-L1 trans-binding'.
Where:
  L1:NCAM1 complex = complex of NCAM1, L1CAM
References, PMID: 10611478, 2295682, 8509458

8. L1-FGFR cis-heterodimerization
Reaction: L1 homodimer + FGFR1-1 → L1:FGFR1
Compartment: plasma membrane
L1-L1 trans-homodimers interact with the fibroblast growth factor receptor (FGFR). The CAM homology domain (CHD) in the FGFR, which resides between Ig like domains 1 and 2, interacts with the putative FGFR-CHD binding motif in the Fn3 module 4 of L1. This interaction leads to activation of the tyrosine kinase domain of the FGFR and subsequent activation of PLCgamma. PLCgamma then hydrolyses PIP2 to generate IP3 and DAG which finally leads to an increase in localized Ca+2 influx and activation of Ca+2/Calmodulin kinase II.
Where:
  L1 homodimer = complex of 2 L1CAM
  L1:FGFR1 = complex of L1 homodimer, FGFR1-1
References, PMID: 18222703

9. Phosphorylation of L1 by CK-II
Reaction: L1CAM [plasma membrane] + Casein kinase II [cytosol] + ATP [cytosol] → ADP [cytosol] + pL1:CK-II [plasma membrane]
Catalysed by: Casein kinase II [cytosol], protein serine/threonine kinase activity (EC 2.7.11.-)
CKII phosphorylates L1CAM at serine 1181, just after the AP-2 recognition site (Y1176RSLE motif). CKII-dependent phosphorylation of S1181 has been shown to regulate trafficking of the internalized L1 and subsequent axon growth.
Where:
  Casein kinase II = complex of 2 CSNK2B, 2 CSNK2(A1:A1/A1:A2/A2:A2)
  CSNK2(A1:A1/A1:A2/A2:A2) = any of CSNK2A1 dimer, CSNK2A2 dimer, CSNK2A1:CSNK2A2
  CSNK2A1 dimer = complex of 2 CSNK2A1
  CSNK2A2 dimer = complex of 2 CSNK2A2
  CSNK2A1:CSNK2A2 = complex of CSNK2A2, CSNK2A1
  pL1:CK-II = complex of p-S1181-L1CAM, Casein kinase II
  p-S1181-L1CAM: with O-phospho-L-serine at 1181
References, PMID: 17253643, 8592152

10. L1-EGFR trans-heterodimerization
Reaction: L1CAM + EGFR → L1-EGFR trans-heterodimer
Compartment: plasma membrane
L1CAM and EGFR engage in a weak heterophilic trans interaction and this induces EGFR tyrosine kinase activity and its activation. However, this trans interaction alone is not sufficient to induce EGFR autophosphorylation, which requires additional cis type interactions between the two proteins.
Where:
  L1-EGFR trans-heterodimer = complex of L1CAM, EGFR
References, PMID: 14718570

11. MAP2K2 phosphorylates MAPK1
Reaction: 2 ATP + p-S,T-MEK2:ERK2 → 2 ADP + p-T,Y-ERK2:p-S,T-MEK2
Compartment: cytosol
Catalysed by: p-S,T-MEK2:ERK2, protein serine/threonine kinase activity (active unit: p-S,T-MAP2K2) (EC 2.7.11.-)
MAP2K2 (MEK2) phosphorylates MAPK1 (ERK2). Phosphorylation of MAPK1 activates its kinase activity.
Where:
  p-S,T-MEK2:ERK2 = complex of MAPK1, p-S,T-MAP2K2
  p-S,T-MAP2K2: with O-phospho-L-serine, O-phospho-L-threonine
  p-T,Y-ERK2:p-S,T-MEK2 = complex of p-S,T-MAP2K2, p-T185,Y187-MAPK1
  p-T185,Y187-MAPK1: with O-phospho-L-threonine at 185, O4'-phospho-L-tyrosine at 187
References, PMID: 8388392, 22177953, 8131746
Follows, from another pathway: MAP2K2 binds MAPK1
Leads on, in another pathway, to: Dissociation of p-T,Y-MAPK1:p-S,T-MAP2K2

Members (21): CSNK2A1, CSNK2A2, CSNK2B, EGFR, FGFR1, ITGA2B, ITGA5, ITGA9, ITGAV, ITGB1, ITGB3, L1CAM, MAP2K1, MAP2K2, MAPK1, MAPK3, NCAM1, NRP1, PAK1, RAC1, VAV2

These steps make up the pathway: Signal transduction by L1
Reactome R-HSA-445144

Part of: L1CAM interactions

Besides adhesive roles in cell cell interaction, L1 functions as a signal transducing receptor providing neurons with cues from their environment for axonal growth and guidance. L1 associates with beta1 integrins on the cell surface to induce a signaling pathway involving sequential activation of pp60csrc, Vav2 -GEF, Rac1, PAK1, MEK and ERK1/2. L1 stimulates cell migration and neurite outgrowth through the MAP kinases ERK1/2. CHL1 also associates with integrins and activates a MAPK signaling pathway via pp60c-src, MEK and ERK1/2.
L1 also binds the Sema3A receptor neuropilin1 and acts as an obligate coreceptor to mediate Sema3A induced growth cone collapse and axon repulsion. This repulsion can be converted to attraction by homophilic binding of L1 on an apposing cell in trans with L1 complexed with Neuropilin1 (NP1) in the responding neuron.
L1 also interacts with FGF receptor and activates PLC gamma and DAG, resulting in the production of arachidonic acid and subsequent opening of voltage-gated channels.
References, PMID: 17189949, 12721290, 15597056, 10818153, 10608864, 16597699